bivalirudin
Mus musculus, Comparative Toxicogenomics Database, MeSH C074619

Interactions in context:
- P2RY12 affects the susceptibility to bivalirudin (PMID 14597584)
